L-valine biosynthesis in Clavibacter sepedonicus (Clavibacter michiganensis subsp. sepedonicus)

Class: Amino-acid biosynthesis

Sub-pathway: L-valine from pyruvate
Step 2 of 4: Ketol-acid reductoisomerase (NADP(+)), gene ilvC (CMS1416), UniProt B0RIN6, EC 1.1.1.86
  (2R)-2,3-dihydroxy-3-methylbutanoate + NADP(+) = (2S)-2-acetolactate + NADPH + H(+) [RHEA:22068]
  (2R,3R)-2,3-dihydroxy-3-methylpentanoate + NADP(+) = (S)-2-ethyl-2-hydroxy-3-oxobutanoate + NADPH + H(+) [RHEA:13493]
  Cofactors: Mg(2+)
  Function: Involved in the biosynthesis of branched-chain amino acids (BCAA). Catalyzes an alkyl-migration followed by a ketol-acid reduction of (S)-2-acetolactate (S2AL) to yield (R)-2,3-dihydroxy-isovalerate. In the isomerase reaction, S2AL is rearranged via a Mg-dependent methyl migration to produce 3-hydroxy-3-methyl-2-ketobutyrate (HMKB). In the reductase reaction, this 2-ketoacid undergoes a metal-dependent reduction by NADPH to yield (R)-2,3-dihydroxy-isovalerate.
  Evidence for the pathway: by sequence model
Step 3 of 4: Dihydroxy-acid dehydratase, gene ilvD (CMS1413), UniProt B0RIN3, EC 4.2.1.9
  (2R)-2,3-dihydroxy-3-methylbutanoate => 3-methyl-2-oxobutanoate + H2O [RHEA:24809]
  (2R,3R)-2,3-dihydroxy-3-methylpentanoate => (S)-3-methyl-2-oxopentanoate + H2O [RHEA:27694]
  Cofactors: [2Fe-2S] cluster, Mg(2+)
  Evidence for the pathway: by sequence model
